Candidate Homo sapiens genes, from OCR of the figure and alias matching: HBEGF, TGFA, EGFR, ADAM17

Caption: Mechanistic model of strain-induced fetal type II cell differentiation via integrin-TACE pathway. Conformational changes of α6β1 integrin by mechanical strain will enhance binding of these mechanoreceptors to disintegrin domain of ADAM17 (green) with subsequent increase of metalloprotease activity (pink) and cleavage of HB-EGF and TGF-α. Released ligands will bind to EGFR and induce phosphorylation of this receptor, activation of ERK pathway, and increased type II cell differentiation.
Paper: Strain-induced Differentiation of Fetal Type II Epithelial Cells Is Mediated via the Integrin α6β1-ADAM17/Tumor Necrosis Factor-α-converting Enzyme (TACE) Signaling Pathway. Yulian Wang, et al. J Biol Chem. 2013 Aug 30;288(35):25646-25657. PMC3757225, F7
Pathway figure: Mechanistic model of strain-induced fetal type II cell differentiation via integrin-TACE pathway
